# References for The Novobiocin Exporter (NbcE) Family (TC 2.A.115)

Pagliai, F.A., C.L. Gardner, S.G. Pande, and G.L. Lorca. (2010). LVIS553 transcriptional regulator specifically recognizes novobiocin as an effector molecule. J. Biol. Chem. 285: 16921-16930.